Pathway: nitrate reduction (assimilation)
Organism: Salmonella heidelberg (strain SL476)

Class: Nitrogen metabolism

Member: Cytochrome c-552, gene nrfA (SeHA_C4620), UniProt B4TEB5, EC 1.7.2.2
  6 Fe(III)-[cytochrome c] + NH4(+) + 2 H2O = 6 Fe(II)-[cytochrome c] + nitrite + 8 H(+) [RHEA:13089]
  Cofactors: Ca(2+), heme c
  Location: Periplasm
  Evidence for the pathway: by sequence model
